cyanoginosin LR
Gallus gallus, Comparative Toxicogenomics Database, MeSH C057862

Effects on cell and tissue processes:
- cyanoginosin LR results in increased apoptotic process, in T-Lymphocytes (PMID 15369846)
- cyanoginosin LR results in increased apoptotic process, in B-Lymphocytes (PMID 15369846)
- cyanoginosin LR results in decreased cell population proliferation, in T-Lymphocytes (PMID 15369846)
- cyanoginosin LR results in decreased cell population proliferation, in B-Lymphocytes (PMID 15369846)
